MONOMER0-4206 (cpd29393) in ModelSEED biochemistry

Formed in:
- ATP + PROTEIN-CHEA <=> ADP + MONOMER0-4206 (rxn28776)
Consumed in:
- CHEY-MONOMER + MONOMER0-4206 <=> PHOSPHO-CHEY + PROTEIN-CHEA (rxn28777)
- CHEB-MONOMER + MONOMER0-4206 <=> PHOSPHO-CHEB + PROTEIN-CHEA (rxn28778)